Pathway: UMP biosynthesis via salvage pathway
Organism: Thermosipho melanesiensis (strain DSM 12029 / CIP 104789 / BI429)

Class: Pyrimidine metabolism

Sub-pathway: UMP from uracil
Step 1 of 1: Uracil phosphoribosyltransferase, gene upp (Tmel_1394), UniProt A6LMU0, EC 2.4.2.9
  UMP + diphosphate = 5-phospho-alpha-D-ribose 1-diphosphate + uracil [RHEA:13017]
  Cofactors: Mg(2+)
  Regulation: Allosterically activated by GTP.
  Function: Catalyzes the conversion of uracil and 5-phospho-alpha-D-ribose 1-diphosphate (PRPP) to UMP and diphosphate.
  Evidence for the pathway: by sequence model
